arginine decarboxylase (EC 4.1.1.19): catalytic mechanism

Three classes of arginine decarboxylase exist, of which two use the cofactor pyridoxal 5'-phosphate and a third uses a pyruvoyl group. Methanococcus jannaschii uses pyruvoyl-dependent arginine decarboxylase (PvlArgDC) to convert L-arginine into agmatine, which can be converted to putrescine by agmatine ureohydrolase. Putrescine can be used to biosynthesize polyamines. These are essential for cell growth and proliferation and are found in all organisms. Some pathogenic microorganisms, such as Chlamydia sp., are thought to import L-Arg from the host, decarboxylate it, and export the agmatine product, depleting the host's L-Arg supply and increasing the extracellular pH. Agmatine is also an inhibitor of nitric-oxide synthase and a suppressor of apoptosis. PvlArgDC is translated as a proenzyme (pi-chain), which cleaves itself between Ser52 and Ser53 by autocatalytic serinolysis to form two polypeptide (alpha and beta) chains. The alpha chain begins with the newly created pyruvoyl group, which is the cofactor in the decarboxylation reaction, and the smaller beta fragment terminates with a new carboxyl group at Ser52.
Reference protein: Pyruvoyl-dependent arginine decarboxylase, pdaD (Q57764) of Methanocaldococcus jannaschii (strain ATCC 43067 / DSM 2661 / JAL-1 / JCM 10045 / NBRC 100440) (Methanococcus jannaschii)
Reaction: L-argininium(1+) (CHEBI:32682) + hydron (CHEBI:15378) => carbon dioxide (CHEBI:16526) + agmatinium(2+) (CHEBI:58145)

Catalytic residues:
- Asn47 (Asn47 in PDB 1mt1 chain A, CATH 3.30.60.30): 
- Ser52 (Ser52 in PDB 1mt1 chain E, CATH 3.30.60.30): 
- Ser53: 
- Glu109 (Glu109 in PDB 1mt1 chain F, CATH 3.50.20.10): proton shuttle (general acid/base)

Mechanism proposal 1 (rating 3 of 3): The mechanism of action for the decarboxylation is similar to that of pyridoxal 5'-phosphate-dependent enzymes. However, unlike PLP-dependent enzymes, where PLP forms an internal aldimine with the epsilon-amino group of a specific lysyl residue in the resting enzyme, the carbonyl group of the pyruvoyl enzymes is free. The amino acid substrate (L-Arg) reacts with the pyruvoyl carbonyl to form an iminium ion. The protonated Schiff base promotes decarboxylation by stabilising the alpha-carbanion intermediate through a resonance network. After release of CO2, the alpha-carbon is reprotonated at the re face.
Step 1. 
Step 2. 
Step 3. 
Step 4. 
Step 5. 
References: Pyruvoyl-Dependent Arginine Decarboxylase from Methanococcus jannaschii (PMID:12623016); Structures of the N47A and E109Q mutant proteins of pyruvoyl-dependent arginine decarboxylase fromMethanococcus jannaschii (PMID:18391404)
